Organism: Rhodospirillales
Source: RegPrecise 3
Regulator type: Transcription factor
Regulation mode: activator (repressor)
Genomes: Gluconacetobacter diazotrophicus PAl 5 (3 genes); Azospirillum sp. B510 (5 genes); Rhodospirillum rubrum ATCC 11170 (3 genes); Magnetospirillum magnetotacticum MS-1 (4 genes); Gluconobacter oxydans 621H (2 genes); Magnetospirillum magneticum AMB-1 (1 genes); Rhodospirillum centenum SW (7 genes); Acetobacter pasteurianus IFO 3283-01 (3 genes)
Most common sites: GACTTGACCTTGCTCAATGC, GCATTGATTCAGATCAATTC, CGGTTGATTCATGTCAAGGC, GGCTTGATTTCGATCAATGC, TCGTTGACGTAGATCAATGT, GGTTTGACCTGGATCAAAAT

Regulated gene orthologs, most conserved first:
- fnrN (Nitrogen fixation and oxygen response transcriptional regulator FnrN, Crp family): 5 of 8 genomes (Gdia_1984, Rru_A3322, GOX0974, RC1_2984, APA01_25650)
- ompW (Outer membrane protein W precursor): 4 of 8 genomes (Gdia_1985, GOX0973, RC1_1607, APA01_25640)
- ccoN (Cytochrome c oxidase subunit CcoN (EC 1.9.3.1)): 4 of 8 genomes (AZL_003350, Rru_A3332, Magn03010411, RC1_1280)
- ccoO (Cytochrome c oxidase subunit CcoO (EC 1.9.3.1)): 4 of 8 genomes (AZL_003360, Rru_A3331, Magn03010410, RC1_1279)
- ccoP (Cytochrome c oxidase subunit CcoP (EC 1.9.3.1)): 3 of 8 genomes (AZL_003380, Magn03010409, RC1_1277)
- hemN (Coproporphyrinogen III oxidase, oxygen-independent (EC 1.3.99.22)): 2 of 8 genomes (Gdia_1986, APA01_25630)
- hemA (5-aminolevulinate synthase (EC 2.3.1.37)): 2 of 8 genomes (AZL_003210, RC1_0996)
- ccoQ (Cytochrome c oxidase subunit CcoQ (EC 1.9.3.1)): 2 of 8 genomes (AZL_003370, RC1_1278)
- cycA (Cytochrome c4 precursor): 2 of 8 genomes (Magn03010752, amb0883)

Regulog: FnrN - Rhodospirillales
Biological process: Oxidative stress response; Nitrogen fixation
Effector: Oxygen
Regulator family: CRP
